Rad50: innate immunity interactions
Curated in InnateDB. Organism: Mus musculus.

Complex of 9 interactors (physical association). pull down, B cell, B-lymphoma cell line, PMID 21186367
Rad50 interacts with H3f3a (physical association; Rad50 dna). chromatin immunoprecipitation assays, T-helper 2 cell, PMID 15589174
Rad50 interacts with Ifng (physical association; Ifng dna, Rad50 dna). cross-linking study, T cell, PMID 15880101
Rad50 interacts with Stat5a (physical association; Rad50 dna). chromatin immunoprecipitation assay, T-helper 2 cell, spleen, PMID 18820682
Rad50 interacts with Stat5b (physical association; Rad50 dna). chromatin immunoprecipitation assay, T-helper 2 cell, spleen, PMID 18820682
Stab1 interacts with Rad50 (physical association; Rad50 dna). chromatin immunoprecipitation assay, T-helper 2 cell, PMID 17057718